One lipid class (a kind of Ceramide (d18:0)), from SwissLipids.
SMILES: CCCCCCCCCCCCCCC[C@@H](O)[C@H](CO)NC(=O)C(O)[*]

The entry described above is N-(2-hydroxyacyl)sphinganine.